Organism: Streptococcus pneumoniae (strain Hungary19A-6)

Member: Phosphatidylglycerol--prolipoprotein diacylglyceryl transferase, gene lgt (SPH_1543), UniProt B1ICL2, EC 2.5.1.145
  L-cysteinyl-[prolipoprotein] + a 1,2-diacyl-sn-glycero-3-phospho-(1'-sn-glycerol) = an S-1,2-diacyl-sn-glyceryl-L-cysteinyl-[prolipoprotein] + sn-glycerol 1-phosphate + H(+) [RHEA:56712]
  Location: Cell membrane; Multi-pass membrane protein
  Function: Catalyzes the transfer of the diacylglyceryl group from phosphatidylglycerol to the sulfhydryl group of the N-terminal cysteine of a prolipoprotein, the first step in the formation of mature lipoproteins.
  Evidence for the pathway: by sequence model

Pathway: lipoprotein biosynthesis (diacylglyceryl transfer) (protein modification) in Streptococcus pneumoniae (strain Hungary19A-6).
